Molecular signaling pathway targeted therapeutic potential of thymoquinone in Alzheimer’s disease
Molecular signaling pathway targeted therapeutic potential of thymoquinone in Alzheimer’s disease. Fabiha Zaheen Khan, et al. Heliyon. 2022 Jul;8(7):e09874. PMC9272348, F3

Therapeutic potentials of thymoquinone in Alzheimer’s disease.

Automatic matches of the figure's words to Homo sapiens gene names (unchecked): SOD1, SOD2, CAT, ACHE
Automatic matches of the figure's words to Mus musculus gene names (unchecked): Sod1, Sod2, Cat, Ache
